peptidoglycan cross-bridge biosynthesis III (Enterococcus faecalis)

Organisms with evidence: Enterococcus faecalis
Source: MetaCyc

Reaction steps:
1. ditrans,octacis-undecaprenyldiphospho-N-acetyl-(N-acetylglucosaminyl)muramoyl-L-alanyl-γ-D-isoglutaminyl-L-lysyl-D-alanyl-D-alanine + an L-alanyl-[tRNAAla] => ditrans,octacis-undecaprenyldiphospho-N-acetyl-(N-acetylglucosaminyl)muramoyl-L-alanyl-γ-D-isoglutaminyl-N6-(L-alanyl)-L-lysyl-D-alanyl-D-alanine + a tRNAAla + H+ (EC 2.3.2.16; RXN-11310)
   enzyme: N-acetylmuramoyl-N-glucosaminyl-diphosphoundecaprenyl-pentapeptide:alanine alanyltransferase [Enterococcus faecalis], encoded by bppA1 (Q830W0)
2. ditrans,octacis-undecaprenyldiphospho-N-acetyl-(N-acetylglucosaminyl)muramoyl-L-alanyl-γ-D-isoglutaminyl-N6-(L-alanyl)-L-lysyl-D-alanyl-D-alanine + an L-alanyl-[tRNAAla] => UDP-N-acetylmuramoyl-L-alanyl-D-isglutaminyl-N6-(L-alanyl-L-alanyl)-L-lysyl-D-alanyl-D-alanine + a tRNAAla + H+ (EC 2.3.2.-; RXN-11307)
   enzyme: N-acetylmuramoyl-N-glucosaminyl-diphosphoundecaprenyl-hexapeptide:alanine alanyltransferase [Enterococcus faecalis], encoded by BppA2 (Q832R8)

Genes (2): bppA1, BppA2

Identifier: PWY-6462
Pathway class: Peptidoglycan Cross-Bridge Biosynthesis
Linked pathways: ditrans,octacis-undecaprenyldiphospho-N-acetyl-(N-acetylglucosaminyl)muramoyl-L-alanyl-γ-D-isoglutaminyl-L-lysyl-D-alanyl-D-alanine -> UDP-N-acetylmuramoyl-pentapeptide biosynthesis II (lysine-containing)
Expected taxonomic range: Lactobacillales
